Cct6a (MGI:MGI:107943)
Organism: Mus musculus
Type: Gene Ontology causal activity model

Annotated activities:
- Cct6a acts causally upstream of or within binding of sperm to zona pellucida [direct assay: PMID 21880732]
- Cct6a has protein binding; input Rabl2; occurs in testis [physical interaction: PMID 23055941]
Other statements:
- Cct6a (located in acrosomal vesicle) [direct assay: PMID 21880732]
- Cct6a (located in cell body (part of sperm)) [direct assay: PMID 21880732]
- Cct6a (part of chaperonin-containing T-complex) [direct assay: PMID 7953530]
- Cct6a (part of zona pellucida receptor complex) [direct assay: PMID 21880732]